iAF1260b: Transport, Outer Membrane Porin (part 2 of 2)
Organism: Escherichia coli str. K-12 substr. MG1655
248 reactions and 7 genes.
The model file names no subsystems; reactions are grouped by the subsystem or pathway that their identifiers have in BiGG, VMH, KEGG or MetaCyc, so a group may be only a fragment of its pathway.

124. Glycerol-2-phosphate transport via diffusion (extracellular to periplasm)
   Glycerol 2-phosphate [extracellular space] <-> Glycerol 2-phosphate [periplasm]
   Genes: ompC [b2215] or ompN [b1377] or phoE [b0241] or ompF [b0929]

125. Glycerol-3-phosphate transport via diffusion (extracellular to periplasm)
   Glycerol 3-phosphate [extracellular space] <-> Glycerol 3-phosphate [periplasm]
   Genes: phoE [b0241] or ompC [b2215] or ompN [b1377] or ompF [b0929]

126. D-glycerate transport via diffusion (extracellular to periplasm)
   (R)-Glycerate [extracellular space] <-> (R)-Glycerate [periplasm]
   Genes: ompF [b0929] or ompN [b1377] or ompC [b2215] or phoE [b0241]

127. Guanosine transport via diffusion (extracellular to periplasm)
   Guanosine [extracellular space] <-> Guanosine [periplasm]
   Genes: ompF [b0929] or ompC [b2215] or ompN [b1377] or phoE [b0241]

128. Glutathione (ox) transport via diffusion (extracellular to periplasm)
   Oxidized glutathione [extracellular space] <-> Oxidized glutathione [periplasm]
   Genes: ompF [b0929] or phoE [b0241] or ompC [b2215] or ompN [b1377]

129. Glutathione transport via diffusion (extracellular to periplasm)
   Reduced glutathione [extracellular space] <-> Reduced glutathione [periplasm]
   Genes: ompN [b1377] or ompC [b2215] or phoE [b0241] or ompF [b0929]

130. Glycolate transport via diffusion (extracellular to periplasm)
   Glycolate [extracellular space] <-> Glycolate [periplasm]
   Genes: ompF [b0929] or ompN [b1377] or ompC [b2215] or phoE [b0241]

131. Glycerol transport via diffusion (extracellular to periplasm)
   Glycerol [extracellular space] <-> Glycerol [periplasm]
   Genes: ompF [b0929] or ompN [b1377] or ompC [b2215] or phoE [b0241]

132. GTP transport via diffusion (extracellular to periplasm)
   GTP [extracellular space] <-> GTP [periplasm]
   Genes: ompF [b0929] or phoE [b0241] or ompN [b1377] or ompC [b2215]

133. Glycine transport via diffusion (extracellular to periplasm)
   Glycine [extracellular space] <-> Glycine [periplasm]
   Genes: ompC [b2215] or ompN [b1377] or phoE [b0241] or ompF [b0929]

134. Hydrogen peroxide transport via diffusion (external)
   Hydrogen peroxide [extracellular space] <-> Hydrogen peroxide [periplasm]
   Genes: phoE [b0241] or ompN [b1377] or ompF [b0929] or ompC [b2215]

135. H2O transport via diffusion (extracellular to periplasm)
   H2O [extracellular space] <-> H2O [periplasm]
   Genes: ompG [b1319] or ompA [b0957] or ompF [b0929] or spontaneous or ompC [b2215] or ompL [b3875] or ompN [b1377] or phoE [b0241]

136. GMP transport via diffusion (extracellular to periplasm)
   GMP [extracellular space] <-> GMP [periplasm]
   Genes: ompF [b0929] or ompC [b2215] or ompN [b1377] or phoE [b0241]

137. H2s transport via diffusion (extracellular to periplasm)
   Hydrogen sulfide [extracellular space] <-> Hydrogen sulfide [periplasm]
   Genes: ompF [b0929] or ompC [b2215] or ompN [b1377] or phoE [b0241]

138. Hydrogen transport via diffusion (extracellular to periplasm)
   Hydrogen [extracellular space] <-> Hydrogen [periplasm]
   Genes: ompC [b2215] or ompN [b1377] or phoE [b0241] or ompF [b0929]

139. Mercury (Hg+2) transport via diffusion (extracellular to periplasm)
   Mercury charged 2 [extracellular space] <-> Mercury charged 2 [periplasm]
   Genes: phoE [b0241] or ompN [b1377] or ompC [b2215] or ompF [b0929]

140. 3-hydroxycinnamic acid transport via diffusion (extracellular to periplasm)
   3-hydroxycinnamic acid [extracellular space] <-> 3-hydroxycinnamic acid [periplasm]
   Genes: ompC [b2215] or ompN [b1377] or phoE [b0241] or ompF [b0929]

141. L-histidine transport via diffusion (extracellular to periplasm)
   L-Histidine [extracellular space] <-> L-Histidine [periplasm]
   Genes: ompN [b1377] or ompC [b2215] or phoE [b0241] or ompF [b0929]

142. L-homoserine transport via diffusion (extracellular to periplasm)
   L-Homoserine [extracellular space] <-> L-Homoserine [periplasm]
   Genes: ompF [b0929] or ompN [b1377] or ompC [b2215] or phoE [b0241]

143. 3-(3-hydroxyphenyl)propionate transport via diffusion (extracellular to periplasm)
   3-(3-hydroxy-phenyl)propionate [extracellular space] <-> 3-(3-hydroxy-phenyl)propionate [periplasm]
   Genes: ompF [b0929] or phoE [b0241] or ompC [b2215] or ompN [b1377]

144. Isethionate transport via diffusion (extracellular to periplasm)
   Isethionic acid [extracellular space] <-> Isethionic acid [periplasm]
   Genes: ompF [b0929] or phoE [b0241] or ompC [b2215] or ompN [b1377]

145. Hexanoate transport via diffusion (extracellular to periplasm)
   Hexanoate (n-C6:0) [extracellular space] <-> Hexanoate (n-C6:0) [periplasm]
   Genes: ompF [b0929] or ompC [b2215] or ompN [b1377] or phoE [b0241]

146. Hypoxanthine transport via diffusion (extracellular to periplasm)
   Hypoxanthine [extracellular space] <-> Hypoxanthine [periplasm]
   Genes: phoE [b0241] or ompC [b2215] or ompN [b1377] or ompF [b0929]

147. Proton transport via diffusion (extracellular to periplasm)
   H+ [extracellular space] <-> H+ [periplasm]
   Genes: ompF [b0929] or phoE [b0241] or ompC [b2215] or ompN [b1377]

148. L-idonate transport via diffusion (extracellular to periplasm)
   L-Idonate [extracellular space] <-> L-Idonate [periplasm]
   Genes: ompF [b0929] or phoE [b0241] or ompN [b1377] or ompC [b2215]

149. Potassium transport via diffusion (extracellular to periplasm)
   Potassium [extracellular space] <-> Potassium [periplasm]
   Genes: ompF [b0929] or phoE [b0241] or ompN [b1377] or ompC [b2215]

150. L-isoleucine transport via diffusion (extracellular to periplasm)
   L-Isoleucine [extracellular space] <-> L-Isoleucine [periplasm]
   Genes: phoE [b0241] or ompC [b2215] or ompN [b1377] or ompF [b0929]

151. IMP transport via diffusion (extracellular to periplasm)
   IMP [extracellular space] <-> IMP [periplasm]
   Genes: ompF [b0929] or ompN [b1377] or ompC [b2215] or phoE [b0241]

152. Lactose transport via diffusion (extracellular to periplasm)
   Lactose [extracellular space] <-> Lactose [periplasm]
   Genes: ompN [b1377] or ompC [b2215] or phoE [b0241] or ompF [b0929]

153. Indole transport via diffusion (extracellular to periplasm)
   Indole [extracellular space] <-> Indole [periplasm]
   Genes: phoE [b0241] or ompC [b2215] or ompN [b1377] or ompF [b0929]

154. Inositol transport via diffusion (extracellular to periplasm)
   Myo-Inositol [extracellular space] <-> Myo-Inositol [periplasm]
   Genes: ompF [b0929] or phoE [b0241] or ompC [b2215] or ompN [b1377]

155. L-leucine transport via diffusion (extracellular to periplasm)
   L-Leucine [extracellular space] <-> L-Leucine [periplasm]
   Genes: ompF [b0929] or ompC [b2215] or ompN [b1377] or phoE [b0241]

156. Melibiose transport via diffusion (extracellular to periplasm)
   Melibiose [extracellular space] <-> Melibiose [periplasm]
   Genes: ompF [b0929] or ompN [b1377] or ompC [b2215] or phoE [b0241]

157. D-methionine transport via diffusion (extracellular to periplasm)
   D-Methionine [extracellular space] <-> D-Methionine [periplasm]
   Genes: ompF [b0929] or phoE [b0241] or ompN [b1377] or ompC [b2215]

158. Mannitol transport via diffusion (extracellular to periplasm)
   D-Mannitol [extracellular space] <-> D-Mannitol [periplasm]
   Genes: ompC [b2215] or ompN [b1377] or phoE [b0241] or ompF [b0929]

159. L-methionine S-oxide diffusion (extracellular)
   L-Methionine Sulfoxide [extracellular space] <-> L-Methionine Sulfoxide [periplasm]
   Genes: ompF [b0929] or ompN [b1377] or ompC [b2215] or phoE [b0241]

160. Manganese (Mn+2) transport via diffusion (extracellular to periplasm)
   Manganese [extracellular space] <-> Manganese [periplasm]
   Genes: ompF [b0929] or ompN [b1377] or ompC [b2215] or phoE [b0241]

161. Molybdate transport via diffusion (extracellular to periplasm)
   Molybdate [extracellular space] <-> Molybdate [periplasm]
   Genes: phoE [b0241] or ompN [b1377] or ompC [b2215] or ompF [b0929]

162. L-methionine R-oxide diffusion (extracellular)
   L-methionine-R-sulfoxide [extracellular space] <-> L-methionine-R-sulfoxide [periplasm]
   Genes: ompF [b0929] or phoE [b0241] or ompC [b2215] or ompN [b1377]

163. L-methionine transport via diffusion (extracellular to periplasm)
   L-Methionine [extracellular space] <-> L-Methionine [periplasm]
   Genes: ompF [b0929] or phoE [b0241] or ompC [b2215] or ompN [b1377]

164. Magnesium (Mg+2) transport via diffusion (extracellular to periplasm)
   Magnesium [extracellular space] <-> Magnesium [periplasm]
   Genes: ompF [b0929] or phoE [b0241] or ompN [b1377] or ompC [b2215]

165. Methanesulfonate transport via diffusion (extracellular to periplasm)
   Methanesulfonate [extracellular space] <-> Methanesulfonate [periplasm]
   Genes: ompF [b0929] or ompN [b1377] or ompC [b2215] or phoE [b0241]

166. Nitrious oxide transport via diffusion (extracellular to periplasm)
   Nitrous oxide [extracellular space] <-> Nitrous oxide [periplasm]
   Genes: ompF [b0929] or phoE [b0241] or ompC [b2215] or ompN [b1377]

167. Nicotinic acid transport via diffusion (extracellular to periplasm)
   Nicotinate [extracellular space] <-> Nicotinate [periplasm]
   Genes: ompF [b0929] or ompN [b1377] or ompC [b2215] or phoE [b0241]

168. S-methyl-L-methionine transport via diffusion (extracellular to periplasm)
   S-Methyl-L-methionine [extracellular space] <-> S-Methyl-L-methionine [periplasm]
   Genes: ompF [b0929] or ompC [b2215] or ompN [b1377] or phoE [b0241]

169. Sodium transport via diffusion (extracellular to periplasm)
   Sodium [extracellular space] <-> Sodium [periplasm]
   Genes: ompN [b1377] or ompC [b2215] or phoE [b0241] or ompF [b0929]

170. NMN transport via diffusion (extracellular to periplasm)
   NMN [extracellular space] <-> NMN [periplasm]
   Genes: ompN [b1377] or ompC [b2215] or phoE [b0241] or ompF [b0929]

171. Ammonia transport via diffusion (extracellular to periplasm)
   Ammonium [extracellular space] <-> Ammonium [periplasm]
   Genes: phoE [b0241] or ompC [b2215] or ompN [b1377] or ompF [b0929]

172. Nitrite transport via diffusion (extracellular to periplasm)
   Nitrite [extracellular space] <-> Nitrite [periplasm]
   Genes: ompF [b0929] or ompN [b1377] or ompC [b2215] or phoE [b0241]

173. Nitrate transport via diffusion (extracellular to periplasm)
   Nitrate [extracellular space] <-> Nitrate [periplasm]
   Genes: phoE [b0241] or ompN [b1377] or ompC [b2215] or ompF [b0929]

174. Nickel transport via diffusion (extracellular to periplasm)
   Nickel [extracellular space] <-> Nickel [periplasm]
   Genes: phoE [b0241] or ompC [b2215] or ompN [b1377] or ompF [b0929]

175. Nitric oxide transport via diffusion (extracellular to periplasm)
   Nitric oxide [extracellular space] <-> Nitric oxide [periplasm]
   Genes: ompF [b0929] or phoE [b0241] or ompN [b1377] or ompC [b2215]

176. Superoxide anion transport via diffusion (extracellular to periplasm)
   Superoxide anion [extracellular space] <-> Superoxide anion [periplasm]
   Genes: ompN [b1377] or ompC [b2215] or phoE [b0241] or ompF [b0929]

177. Oxygen transport via diffusion (extracellular to periplasm)
   O2 [extracellular space] <-> O2 [periplasm]
   Genes: ompF [b0929] or ompC [b2215] or ompN [b1377] or phoE [b0241]

178. Octanoate transport via diffusion (extracellular to periplasm)
   Octanoate (n-C8:0) [extracellular space] <-> Octanoate (n-C8:0) [periplasm]
   Genes: ompC [b2215] or ompN [b1377] or phoE [b0241] or ompF [b0929]

179. L-lysine transport via diffusion (extracellular to periplasm)
   L-Lysine [extracellular space] <-> L-Lysine [periplasm]
   Genes: ompF [b0929] or ompN [b1377] or ompC [b2215] or phoE [b0241]

180. Ornithine transport via diffusion (extracellular to periplasm)
   Ornithine [extracellular space] <-> Ornithine [periplasm]
   Genes: ompF [b0929] or phoE [b0241] or ompN [b1377] or ompC [b2215]

181. Orotate transport via diffusion (extracellular to periplasm)
   Orotate [extracellular space] <-> Orotate [periplasm]
   Genes: phoE [b0241] or ompC [b2215] or ompN [b1377] or ompF [b0929]

182. L-Lyxose transport via diffusion (extracellular to periplasm)
   L-Lyxose [extracellular space] <-> L-Lyxose [periplasm]
   Genes: phoE [b0241] or ompC [b2215] or ompN [b1377] or ompF [b0929]

183. Phenethylacetaldehyde transport via diffusion (extracellular to periplasm)
   Phenylacetaldehyde [extracellular space] <-> Phenylacetaldehyde [periplasm]
   Genes: phoE [b0241] or ompN [b1377] or ompF [b0929] or ompC [b2215]

184. Phenethylamine transport via diffusion (extracellular to periplasm)
   Phenethylamine [extracellular space] <-> Phenethylamine [periplasm]
   Genes: ompF [b0929] or ompN [b1377] or ompC [b2215] or phoE [b0241]

185. L-lactate transport via diffusion (extracellular to periplasm)
   L-Lactate [extracellular space] <-> L-Lactate [periplasm]
   Genes: ompF [b0929] or phoE [b0241] or ompN [b1377] or ompC [b2215]

186. D-Malate transport via diffusion (extracellular to periplasm)
   D-Malate [extracellular space] <-> D-Malate [periplasm]
   Genes: ompC [b2215] or ompF [b0929] or ompN [b1377] or phoE [b0241]

187. L-phenylalanine transport via diffusion (extracellular to periplasm)
   L-Phenylalanine [extracellular space] <-> L-Phenylalanine [periplasm]
   Genes: ompF [b0929] or phoE [b0241] or ompC [b2215] or ompN [b1377]

188. Pantothenate transport via diffusion (extracellular to periplasm)
   (R)-Pantothenate [extracellular space] <-> (R)-Pantothenate [periplasm]
   Genes: ompF [b0929] or phoE [b0241] or ompC [b2215] or ompN [b1377]

189. Phosphate transport via diffusion (extracellular to periplasm)
   Phosphate [extracellular space] <-> Phosphate [periplasm]
   Genes: ompF [b0929] or ompC [b2215] or ompN [b1377] or phoE [b0241]

190. Propanal transport via diffusion (extracellular to periplasm)
   Propanal [extracellular space] <-> Propanal [periplasm]
   Genes: ompF [b0929] or phoE [b0241] or ompC [b2215] or ompN [b1377]

191. Propionate transport via diffusion
   Propionate (n-C3:0) [extracellular space] <-> Propionate (n-C3:0) [periplasm]
   Genes: ompF [b0929] or ompN [b1377] or phoE [b0241] or ompC [b2215]

192. Malate transport via diffusion (extracellular to periplasm)
   L-Malate [extracellular space] <-> L-Malate [periplasm]
   Genes: ompF [b0929] or phoE [b0241] or ompC [b2215] or ompN [b1377]

193. 3-phenylpropionate transport via diffusion (extracellular to periplasm)
   Phenylpropanoate [extracellular space] <-> Phenylpropanoate [periplasm]
   Genes: ompN [b1377] or ompC [b2215] or phoE [b0241] or ompF [b0929]

194. Phosphonate transport via diffusion (extracellular to periplasm)
   Phosphonate [extracellular space] <-> Phosphonate [periplasm]
   Genes: ompF [b0929] or ompN [b1377] or ompC [b2215] or phoE [b0241]

195. Phospho-L-serine transport via diffusion (extracellular to periplasm)
   O-Phospho-L-serine [extracellular space] <-> O-Phospho-L-serine [periplasm]
   Genes: ompF [b0929] or phoE [b0241] or ompN [b1377] or ompC [b2215]

196. Mannose 6-phosphate transport via diffusion (extracellular to periplasm)
   D-Mannose 6-phosphate [extracellular space] <-> D-Mannose 6-phosphate [periplasm]
   Genes: ompF [b0929] or phoE [b0241] or ompN [b1377] or ompC [b2215]

197. L-Prolinylglycine transport via diffusion (extracellular to periplasm)
   L-Prolinylglycine [extracellular space] <-> L-Prolinylglycine [periplasm]
   Genes: ompF [b0929] or ompC [b2215] or ompN [b1377] or phoE [b0241]

198. L-proline transport via diffusion (extracellular to periplasm)
   L-Proline [extracellular space] <-> L-Proline [periplasm]
   Genes: ompN [b1377] or ompC [b2215] or phoE [b0241] or ompF [b0929]

199. 2-O-alpha-mannosyl-D-glycerate transport via diffusion (extracellular to periplasm)
   2(alpha-D-Mannosyl)-D-glycerate [extracellular space] <-> 2(alpha-D-Mannosyl)-D-glycerate [periplasm]
   Genes: phoE [b0241] or ompN [b1377] or ompC [b2215] or ompF [b0929]

200. Psicoselysine transporter via diffusion (extracellular)
   Psicoselysine [extracellular space] <-> Psicoselysine [periplasm]
   Genes: ompC [b2215] or phoE [b0241] or ompN [b1377] or ompF [b0929]

201. Putrescine transport via diffusion (extracellular to periplasm)
   Putrescine [extracellular space] <-> Putrescine [periplasm]
   Genes: ompF [b0929] or ompN [b1377] or ompC [b2215] or phoE [b0241]

202. D-mannose transport via diffusion (extracellular to periplasm)
   D-Mannose [extracellular space] <-> D-Mannose [periplasm]
   Genes: ompF [b0929] or phoE [b0241] or ompC [b2215] or ompN [b1377]

203. Pyruvate transport via diffusion (extracellular to periplasm)
   Pyruvate [extracellular space] <-> Pyruvate [periplasm]
   Genes: ompN [b1377] or ompC [b2215] or phoE [b0241] or ompF [b0929]

204. Ribose 5-phosphate transport via diffusion (extracellular to periplasm)
   Alpha-D-Ribose 5-phosphate [extracellular space] <-> Alpha-D-Ribose 5-phosphate [periplasm]
   Genes: ompF [b0929] or phoE [b0241] or ompC [b2215] or ompN [b1377]

205. Sucrose transport transport via diffusion (extracellular to periplasm)
   Sucrose [extracellular space] <-> Sucrose [periplasm]
   Genes: phoE [b0241] or ompN [b1377] or ompC [b2215] or ompF [b0929]

206. D-sorbitol transport via diffusion (extracellular to periplasm)
   D-Sorbitol [extracellular space] <-> D-Sorbitol [periplasm]
   Genes: ompF [b0929] or phoE [b0241] or ompC [b2215] or ompN [b1377]

207. Ribose transport via diffusion (extracellular to periplasm)
   D-Ribose [extracellular space] <-> D-Ribose [periplasm]
   Genes: ompF [b0929] or phoE [b0241] or ompC [b2215] or ompN [b1377]

208. L-rhamnose transport via diffusion (extracellular to periplasm)
   L-Rhamnose [extracellular space] <-> L-Rhamnose [periplasm]
   Genes: ompF [b0929] or ompN [b1377] or ompC [b2215] or phoE [b0241]

209. L-serine transport via diffusion (extracellular to periplasm)
   L-Serine [extracellular space] <-> L-Serine [periplasm]
   Genes: ompF [b0929] or ompC [b2215] or ompN [b1377] or phoE [b0241]

210. Sulfoaceate transport via diffusion (extracellular to periplasm)
   Sulfoacetate [extracellular space] <-> Sulfoacetate [periplasm]
   Genes: ompF [b0929] or phoE [b0241] or ompC [b2215] or ompN [b1377]

211. Shikimate transport via diffusion (extracellular to periplasm)
   Shikimate [extracellular space] <-> Shikimate [periplasm]
   Genes: phoE [b0241] or ompC [b2215] or ompN [b1377] or ompF [b0929]

212. Trehalose transport via diffusion (extracellular to periplasm)
   Trehalose [extracellular space] <-> Trehalose [periplasm]
   Genes: ompF [b0929] or phoE [b0241] or ompN [b1377] or ompC [b2215]

213. SO2 transport via diffusion (extracellular to periplasm)
   Sulfur dioxide [extracellular space] <-> Sulfur dioxide [periplasm]
   Genes: ompC [b2215] or ompN [b1377] or phoE [b0241] or ompF [b0929]

214. Sulfite transport via diffusion (extracellular to periplasm)
   Sulfite [extracellular space] <-> Sulfite [periplasm]
   Genes: ompN [b1377] or phoE [b0241] or ompF [b0929] or ompC [b2215]

215. Sulfate transport via diffusion (extracellular to periplasm)
   Sulfate [extracellular space] <-> Sulfate [periplasm]
   Genes: ompF [b0929] or ompN [b1377] or ompC [b2215] or phoE [b0241]

216. Spermidine transport via diffusion (extracellular to periplasm)
   Spermidine [extracellular space] <-> Spermidine [periplasm]
   Genes: ompC [b2215] or ompN [b1377] or phoE [b0241] or ompF [b0929]

217. L-tryptophan transport via diffusion (extracellular to periplasm)
   L-Tryptophan [extracellular space] <-> L-Tryptophan [periplasm]
   Genes: ompF [b0929] or phoE [b0241] or ompN [b1377] or ompC [b2215]

218. Thiosulfate transport via diffusion (extracellular to periplasm)
   Thiosulfate [extracellular space] <-> Thiosulfate [periplasm]
   Genes: ompF [b0929] or phoE [b0241] or ompN [b1377] or ompC [b2215]

219. Tungstate transport via diffusion (extracellular to periplasm)
   Tungstate [extracellular space] <-> Tungstate [periplasm]
   Genes: ompF [b0929] or phoE [b0241] or ompN [b1377] or ompC [b2215]

220. Tyramine transport via diffusion (extracellular to periplasm)
   Tyramine [extracellular space] <-> Tyramine [periplasm]
   Genes: ompN [b1377] or ompC [b2215] or phoE [b0241] or ompF [b0929]

221. Phopho-L-tyrosine transport via diffusion (extracellular to periplasm)
   Phosphotyrosine [extracellular space] <-> Phosphotyrosine [periplasm]
   Genes: ompC [b2215] or ompN [b1377] or phoE [b0241] or ompF [b0929]

222. Tartrate transport via diffusion (extracellular to periplasm)
   L-tartrate [extracellular space] <-> L-tartrate [periplasm]
   Genes: ompC [b2215] or ompN [b1377] or phoE [b0241] or ompF [b0929]

223. Succinate transport via diffusion (extracellular to periplasm)
   Succinate [extracellular space] <-> Succinate [periplasm]
   Genes: ompF [b0929] or ompN [b1377] or ompC [b2215] or phoE [b0241]

224. L-tyrosine transport via diffusion (extracellular to periplasm)
   L-Tyrosine [extracellular space] <-> L-Tyrosine [periplasm]
   Genes: ompN [b1377] or ompC [b2215] or phoE [b0241] or ompF [b0929]

225. UDP-N-acetyl-D-glucosamine transport via diffusion (extracellular to periplasm)
   UDP-N-acetyl-D-glucosamine [extracellular space] <-> UDP-N-acetyl-D-glucosamine [periplasm]
   Genes: ompF [b0929] or ompC [b2215] or ompN [b1377] or phoE [b0241]

226. Taurine transport via diffusion (extracellular to periplasm)
   Taurine [extracellular space] <-> Taurine [periplasm]
   Genes: ompC [b2215] or ompN [b1377] or phoE [b0241] or ompF [b0929]

227. Uracil transport via diffusion (extracellular to periplasm)
   Uracil [extracellular space] <-> Uracil [periplasm]
   Genes: ompF [b0929] or phoE [b0241] or ompC [b2215] or ompN [b1377]

228. Thiocyanate transport via diffusion (extracellular to periplasm)
   Thiocyanate [extracellular space] <-> Thiocyanate [periplasm]
   Genes: ompN [b1377] or ompF [b0929] or ompC [b2215] or phoE [b0241]

229. Urea transport via diffusion (extracellular to periplasm)
   Urea [extracellular space] <-> Urea [periplasm]
   Genes: phoE [b0241] or ompN [b1377] or ompC [b2215] or ompF [b0929]

230. UDP-N-acetyl-D-galactosamine transport via diffusion (extracellular to periplasm)
   UDP-N-acetyl-D-galactosamine [extracellular space] <-> UDP-N-acetyl-D-galactosamine [periplasm]
   Genes: ompC [b2215] or ompN [b1377] or phoE [b0241] or ompF [b0929]

231. UDPgalactose transport via diffusion (extracellular to periplasm)
   UDPgalactose [extracellular space] <-> UDPgalactose [periplasm]
   Genes: ompC [b2215] or ompN [b1377] or phoE [b0241] or ompF [b0929]

232. UDP-D-glucuronate transport via diffusion (extracellular to periplasm)
   UDP-D-glucuronate [extracellular space] <-> UDP-D-glucuronate [periplasm]
   Genes: ompN [b1377] or ompC [b2215] or phoE [b0241] or ompF [b0929]

233. UDPglucose transport via diffusion (extracellular to periplasm)
   UDPglucose [extracellular space] <-> UDPglucose [periplasm]
   Genes: ompN [b1377] or phoE [b0241] or ompF [b0929] or ompC [b2215]

234. L-valine transport via diffusion (extracellular to periplasm)
   L-Valine [extracellular space] <-> L-Valine [periplasm]
   Genes: ompF [b0929] or ompC [b2215] or ompN [b1377] or phoE [b0241]

235. Xanthine transport via diffusion (extracellular to periplasm)
   Xanthine [extracellular space] <-> Xanthine [periplasm]
   Genes: ompF [b0929] or phoE [b0241] or ompC [b2215] or ompN [b1377]

236. XMP transport via diffusion (extracellular to periplasm)
   Xanthosine 5'-phosphate [extracellular space] <-> Xanthosine 5'-phosphate [periplasm]
   Genes: ompF [b0929] or ompN [b1377] or ompC [b2215] or phoE [b0241]

237. UMP transport via diffusion (extracellular to periplasm)
   UMP [extracellular space] <-> UMP [periplasm]
   Genes: ompC [b2215] or phoE [b0241] or ompF [b0929] or ompN [b1377]

238. Xanthosine transport via diffusion (extracellular to periplasm)
   Xanthosine [extracellular space] <-> Xanthosine [periplasm]
   Genes: ompF [b0929] or ompN [b1377] or ompC [b2215] or phoE [b0241]

239. L-xylulose transport via diffusion (extracellular to periplasm)
   L-Xylulose [extracellular space] <-> L-Xylulose [periplasm]
   Genes: phoE [b0241] or ompN [b1377] or ompC [b2215] or ompF [b0929]

240. D-xylose transport via diffusion (extracellular to periplasm)
   D-Xylose [extracellular space] <-> D-Xylose [periplasm]
   Genes: ompF [b0929] or phoE [b0241] or ompC [b2215] or ompN [b1377]

241. Zinc (Zn+2) transport via diffusion (extracellular to periplasm)
   Zinc [extracellular space] <-> Zinc [periplasm]
   Genes: phoE [b0241] or ompN [b1377] or ompC [b2215] or ompF [b0929]

242. Thymidine transport via diffusion (extracellular to periplasm)
   Thymidine [extracellular space] <-> Thymidine [periplasm]
   Genes: ompN [b1377] or ompC [b2215] or phoE [b0241] or ompF [b0929]

243. Thiamine transport via diffusion (extracellular to periplasm)
   Thiamin [extracellular space] <-> Thiamin [periplasm]
   Genes: ompF [b0929] or phoE [b0241] or ompC [b2215] or ompN [b1377]

244. Phospho-L-threonine transport via diffusion (extracellular to periplasm)
   L-Threonine O-3-phosphate [extracellular space] <-> L-Threonine O-3-phosphate [periplasm]
   Genes: ompF [b0929] or phoE [b0241] or ompN [b1377] or ompC [b2215]

245. L-threonine transport via diffusion (extracellular to periplasm)
   L-Threonine [extracellular space] <-> L-Threonine [periplasm]
   Genes: ompF [b0929] or phoE [b0241] or ompC [b2215] or ompN [b1377]

246. Thymine transport via diffusion (extracellular to periplasm)
   Thymine [extracellular space] <-> Thymine [periplasm]
   Genes: ompN [b1377] or ompC [b2215] or ompF [b0929] or phoE [b0241]

247. Trimethylamine N-oxide transport via diffusion (extracellular to periplasm)
   Trimethylamine N-oxide [extracellular space] <-> Trimethylamine N-oxide [periplasm]
   Genes: phoE [b0241] or ompC [b2215] or ompN [b1377] or ompF [b0929]

248. Trimethylamine transport via diffusion (extracellular to periplasm)
   Trimethylamine [extracellular space] <-> Trimethylamine [periplasm]
   Genes: phoE [b0241] or ompC [b2215] or ompN [b1377] or ompF [b0929]